SNX8
Organism: Homo sapiens
Identifier: Q9Y5X2
Protein name: Sorting nexin-8

Regulation collected from pathway and interaction resources:
- JAK1 (Tyrosine-protein kinase JAK1) activates SNX8 [PhosphoSite, REACH, SIGNOR; PMID 29180417]
- AR (Androgen receptor) regulates transcription of SNX8 [HTRIdb; PMID 20610535]
- Phosphorylation at Tyr95 by JAK1 [PhosphoSite, SIGNOR; PMID 29180417]
- Phosphorylation at Tyr126 by JAK1 [PhosphoSite, REACH, SIGNOR; PMID 29180417]
- Binding partners, no direction known: ABL1 [DOMINO, SPIKE; PMID 17474147]; FYN [DOMINO, SPIKE; PMID 17474147]; NCK1 [DOMINO, SPIKE; PMID 17474147]; PIK3R1 [DOMINO, SPIKE; PMID 17474147]

Intercellular roles and location: intracellular